P53-BARD1-Ku70 complex

Organism: Homo sapiens

Subunits
BRCA1-associated RING domain protein 1 (BARD1, UniProt Q99728), EC 6.3.2.-. Probable E3 ubiquitin-protein ligase. The BRCA1-BARD1 heterodimer specifically mediates the formation of 'Lys-6'-linked polyubiquitin chains and coordinates a diverse range of cellular pathways such as DNA damage repair, ubiquitination and transcriptional regulation to maintain genomic stability. Plays a central role in the control of the cell cycle in response to DNA damage. Acts by mediating ubiquitin E3 ligase activity that is required for its tumor suppressor function. Also forms a heterodimer with CSTF1/CSTF-50 to modulate mRNA processing and RNAP II stability by inhibiting pre-mRNA 3' cleavage.
Cellular tumor antigen p53 (TP53, UniProt P04637). Acts as a tumor suppressor in many tumor types; induces growth arrest or apoptosis depending on the physiological circumstances and cell type. Involved in cell cycle regulation as a trans-activator that acts to negatively regulate cell division by controlling a set of genes required for this process. One of the activated genes is an inhibitor of cyclin-dependent kinases. Apoptosis induction seems to be mediated either by stimulation of BAX and FAS antigen expression, or by repression of Bcl-2 expression. In cooperation with mitochondrial PPIF is involved in activating oxidative stress-induced necrosis; the function is largely independent of transcription. Induces the transcription of long intergenic non-coding RNA p21 (lincRNA-p21) and lincRNA-Mkln1. LincRNA-p21 participates in TP53-dependent transcriptional repression leading to apoptosis and seem to have to effect on cell-cycle regulation. Implicated in Notch signaling cross-over. Prevents CDK7 kinase activity when associated to CAK complex in response to DNA damage, thus stopping cell cycle progression. Isoform 2 enhances the transactivation activity of isoform 1 from some but not all TP53-inducible promoters. Isoform 4 suppresses transactivation activity and impairs growth suppression mediated by isoform 1. Isoform 7 inhibits isoform 1-mediated apoptosis. Regulates the circadian clock by repressing CLOCK-ARNTL/BMAL1-mediated transcriptional activation of PER2 (PubMed:24051492).
X-ray repair cross-complementing protein 6 (XRCC6, UniProt P12956), EC 3.6.4.-; 4.2.99.-. Single-stranded DNA-dependent ATP-dependent helicase. Has a role in chromosome translocation. The DNA helicase II complex binds preferentially to fork-like ends of double-stranded DNA in a cell cycle-dependent manner. It works in the 3'-5' direction. Binding to DNA may be mediated by XRCC6. Involved in DNA non-homologous end joining (NHEJ) required for double-strand break repair and V(D)J recombination. The XRCC5/6 dimer acts as regulatory subunit of the DNA-dependent protein kinase complex DNA-PK by increasing the affinity of the catalytic subunit PRKDC to DNA by 100-fold. The XRCC5/6 dimer is probably involved in stabilizing broken DNA ends and bringing them together. The assembly of the DNA-PK complex to DNA ends is required for the NHEJ ligation step. Required for osteocalcin gene expression. Probably also acts as a 5'-deoxyribose-5-phosphate lyase (5'-dRP lyase), by catalyzing the beta-elimination of the 5' deoxyribose-5-phosphate at an abasic site near double-strand breaks. 5'-dRP lyase activity allows to 'clean' the termini of abasic sites, a class of nucleotide damage commonly associated with strand breaks, before such broken ends can be joined. The XRCC5/6 dimer together with APEX1 acts as a negative regulator of transcription.